Phlorhizin
Ovis aries, Comparative Toxicogenomics Database, MeSH D010695

Interactions in context:
- Phlorhizin inhibits the reaction [SLC5A1 protein results in increased uptake of Glucose] (PMID 12042442)
